GAB1 (GRB2-associated binding protein 1)
Signalling relations curated in SPIKE. Organism: Homo sapiens.

Interacts with: PXN (IP) [PMID 14665621]; SHC1 [PMID 9804835]; ARHGAP32 [PMID 12819203]; GRAP2 [PMID 10913131]; MET (IP) [PMID 10913131, 14685170]; CRK (IP) [PMID 16713569]; GRB2 [PMID 8596638, 10913131, 14685170, 20936779]; C1QBP (IP) [PMID 16713569]; BMX [PMID 16186805]; PTPN11 (Y2H) [PMID 9632795, 11323411, 17145710]; MAPK3 [PMID 12008033]; MAPK1 [PMID 12008033]; MAPK4 [PMID 9341187]; PIK3R1 (Y2H) [PMID 16638574, 17145710]; PLCG1 [PMID 8596638]; LAT2 [PMID 12486104]